Chlorodiphenyl (54% Chlorine)
Sigmodon hispidus, Comparative Toxicogenomics Database, MeSH D020111

Interactions in context:
- [aroclor 1242 co-treated with Chlorodiphenyl (54% Chlorine)] results in increased expression of and results in increased activity of CYP1A protein (PMID 15352474)
